Pathway figure: Allantoin-elicited phytohormone-mediated abiotic stress response in plants
Paper: Allantoin: A Potential Compound for the Mitigation of Adverse Effects of Abiotic Stresses in Plants. Rasleen Kaur, et al. Plants (Basel). 2023 Sep;12(17). PMC10489999, F3

Caption: Allantoin-elicited phytohormone-mediated abiotic stress response in plants. Allantoin increases the level of abscisic acid (ABA) in plant cells either by the activation of 9-cis-epoxycarotenoid dioxygenase (NCED) or throughβ-glycosidase homolog (BG1) hydrolytic conversion of inactive bound ABA into free form of ABA. Free ABA activates the jasmonic acid (JA) signalling pathway via the regulation of MYC2 transcription factor. Jasmonic acid functions to promote the biosynthesis of anthocyanin, root growth inhibition, and tolerance to oxidative stress
